Cationic amino acid transporter 3 (gene SLC7A3, UniProt Q8WY07, HMDBP03114); also called CAT-3, CAT3, Cationic amino acid transporter y+, Solute carrier family 7 member 3

Organism: Homo sapiens
Location: Cell membrane; Multi-pass membrane protein
General function: Involved in transport
Specific function: Mediates the uptake of the cationic amino acids arginine, lysine and ornithine in a sodium-independent manner
Domains: AA_permease (PF00324)

Associated metabolites
Sodium; Ornithine (PMID 17139284, 17016423, 9079705)

Gene Ontology
Component: integral to membrane; intrinsic to membrane; membrane part; membrane; cell part
Function: amino acid transmembrane transporter activity; active transmembrane transporter activity; amine transmembrane transporter activity; transmembrane transporter activity; transporter activity
Process: transport; establishment of localization; transmembrane transport; amino acid transport; amine transport

References
PMID 14702039, PMID 15489334, PMID 15772651, PMID 11591158